Text mining of the figure suggests these Homo sapiens genes: CD40, BCR, BTK, MYD88, SYK, CARD11, BCL10, PTEN, RELA, MTOR, RELB

Caption: Illustration of cross-communication network of BCR, PI3K, and NF-κB signaling pathways that harbor effective therapeutic targets in lymphoma. BCR signaling, PI3K/AKT/mTOR signaling, and NF-κB signaling are independent but interconnected and may form complex crosstalk network. One pathway may act as upstream or downstream of other pathways and some molecular targets function as key points and players involved in several pathways. These key molecules have been shown promise to be a good therapeutic target for effective treatment in lymphoid malignancies. (A) Tonic BCR signaling pathway and PI3K/AKT/mTOR signaling pathway; (B) chronic active BCR signaling; (C) canonical NF-κB signaling pathway; (D) noncanonical NF-κB signaling pathway. The arrows indicate direction of activating signaling steps; the light-colored bars indicate inhibitory signaling steps; the black bars show inhibition from therapeutic agents toward targets. BAFF-R, B-cell activating factor receptor; BCR, B-cell receptor; BTK, Bruton’s tyrosine kinase; CARD11, caspase recruitment domain family, member 11; IKK, IκB kinase; MALT1, mucosa-associated lymphoid tissue lymphoma translocation protein 1; NEMO, NF-κB essential modifier; NIK, NF-κB-inducing kinase; mTOR, mammalian target of rapamycin; PI3K, phosphatidylinositol 3 kinase; TCR, T-cell receptor; TLRs, Toll-like receptors; TNFR, tumor necrosis factor receptor.
Paper: Oncogenic Signaling Pathways and Pathway-Based Therapeutic Biomarkers in Lymphoid Malignancies. Ruifang Sun, et al. Crit Rev Oncog. ;22(5-6):527-557. PMC5961736, FIG. 1
Pathway figure: Illustration of cross-communication network of BCR, PI3K, and NFKB signaling pathways that harbor effective therapeutic targets in lymphoma
